Equation: L-arabinitol + NAD(+) = L-arabinose + NADH + H(+)
Left side:
- L-arabinitol: CHEBI:18403; formula C5H12O5, charge 0; SMILES OC[C@H](O)C(O)[C@@H](O)CO
- NAD(+) [NAD(1−)]: CHEBI:57540; formula C21H26N7O14P2, charge -1; SMILES NC(=O)c1ccc[n+]([C@@H]2O[C@H](COP(=O)([O-])OP(=O)([O-])OC[C@H]3O[C@@H](n4cnc5c(N)ncnc54)[C@H](O)[C@@H]3O)[C@@H](O)[C@H]2O)c1
Right side:
- L-arabinose [L-arabinopyranose]: CHEBI:17535; formula C5H10O5, charge 0; SMILES OC1OC[C@H](O)[C@H](O)[C@H]1O
- NADH [NADH(2−)]: CHEBI:57945; formula C21H27N7O14P2, charge -2; SMILES NC(=O)C1=CN([C@@H]2O[C@H](COP(=O)([O-])OP(=O)([O-])OC[C@H]3O[C@@H](n4cnc5c(N)ncnc54)[C@H](O)[C@@H]3O)[C@@H](O)[C@H]2O)C=CC1
- H(+) [hydron]: CHEBI:15378; formula H, charge 1; SMILES [H+]
Reaction SMILES (left to right): OC[C@H](O)C(O)[C@@H](O)CO.NC(=O)C1=CC=C[N+]([C@@H]2O[C@H](COP(=O)([O-])OP(=O)([O-])OC[C@H]3O[C@@H](N4C=NC5=C4N=CN=C5N)[C@H](O)[C@@H]3O)[C@@H](O)[C@H]2O)=C1>>OC1OC[C@H](O)[C@H](O)[C@H]1O.NC(=O)C1=CN([C@@H]2O[C@H](COP(=O)([O-])OP(=O)([O-])OC[C@H]3O[C@@H](N4C=NC5=C4N=CN=C5N)[C@H](O)[C@@H]3O)[C@@H](O)[C@H]2O)C=CC1.[H+]
Status: approved, chemically balanced.
Specific form of: an alditol + NAD(+) = an aldose + NADH + H(+) (RHEA:12785)

Literature: PMID:21212945

Enzyme classification: EC 1.1.1.21, aldose reductase
Cross-references: KEGG R01758; MetaCyc RXN-14102; MetaCyc RXN-8772
Rhea entry RHEA:25225.
